MNXR199170: reaction in the MetaNetX namespace

Reaction: UDP-2-acetamido-2-deoxy-alpha-D-galacturonate (MNXM114385) + 3 H(+) (MNXM1) = UDP-2-acetamido-2-deoxy-L-altruronic acid (MNXM1556144)
Mass and charge balanced.
Compounds:
- UDP-2-acetamido-2-deoxy-alpha-D-galacturonate (MNXM114385; chebi:231899), C17H22N3O18P2, charge -3, SMILES CC(=O)N[C@H]1[C@@H](OP(=O)([O-])OP(=O)([O-])OC[C@H]2O[C@@H](N3C=CC(=O)NC3=O)[C@H](O)[C@@H]2O)O[C@H](C(=O)[O-])[C@H](O)[C@@H]1O
- H(+) (MNXM1; mnx:PROTON), H, charge 1, SMILES [H+]
- UDP-2-acetamido-2-deoxy-L-altruronic acid (MNXM1556144; keggC:C22576), C17H25N3O18P2, charge 0, SMILES CC(=O)N[C@H]1[C@@H](OP(=O)(O)OP(=O)(O)OC[C@H]2O[C@@H](N3C=CC(=O)NC3=O)[C@H](O)[C@@H]2O)O[C@@H](C(=O)O)[C@H](O)[C@@H]1O

The same reaction in each source database:
- KEGG R13088: UDP-N-acetyl-D-galactosaminuronic acid <=> UDP-2-acetamido-2-deoxy-L-altruronic acid
